A KEGG ortholog group

## Pathways
- Wnt signaling pathway (map04310)
- Alzheimer disease (map05010)
- Pathways of neurodegeneration - multiple diseases (map05022)

This ortholog is dickkopf 1/2/4.
KEGG ortholog K02165
Symbol: DKK1_2_4

## Genes in model organisms
- Homo sapiens (human): DKK1, DKK4, DKK2
- Mus musculus (house mouse): Dkk1, Dkk4, Dkk2
- Rattus norvegicus (rat): Dkk1, Dkk2, Dkk4
- Danio rerio (zebrafish): dkk1b, dkk2, dkk1a

## References
- Fedi P et al. Isolation and biochemical characterization of the human Dkk-1 homologue, a novel inhibitor of mammalian Wnt signaling. J Biol Chem 274:19465-72 (1999) doi:10.1074/jbc.274.27.19465
- Krupnik VE et al. Functional and structural diversity of the human Dickkopf gene family. Gene 238:301-13 (1999) doi:10.1016/s0378-1119(99)00365-0
